Signalling to ERK5

Organism: Homo sapiens
Source: Reactome R-HSA-198765

The location of neurotrophin stimulation appears to determine the nature of the transcriptional response through differential uses of individual MAP kinases. The ERK5 pathway has a unique function in retrograde signalling; in contrast, ERK1/2, which mediate nuclear responses following direct cell body stimulation, does not transmit a retrograde signal. Following neurotrophin stimulation of distal axons, phosphorylated TRK receptors are endocytosed and transported to the cell bodies, where MEK5 phosphorylates ERK5, leading to ERK5 nuclear translocation, phosphorylation of transcription factors, and neuronal survival. In contrast, neurotrophin stimulation of the cell bodies causes concurrent activation and nuclear transport of ERK1/2 as well as ERK5. Several distinctive features of the ERK5 pathway might be important for retrograde signalling. The ERK5 cascade does not depend on activation of the G-protein RAS. Instead, this pathway may use other G-proteins such as RAP that are associated with vesicles, or may not require any G-protein intermediate. Another distinctive feature is that the MEK5 isoform, which is expressed in the nervous system, exhibits a punctate staining pattern, suggesting a vesicular localization. ERK5 itself significantly differs from ERK1/2, and its substrate specificity also differs from ERK1/2. For instance, ERK5 directly activates transcription factors, including MEF2, that are not phosphorylated by ERK1/2. Conversely, ERK1/2, but not ERK5, activate transcription factors such as ELK1 and MITF.

Part of: Signaling by NTRK1 (TRKA)

Steps in order:

Reaction 1: ERK5 is activated
Inputs: MAPK7 + 2 ATP
Outputs: p-T218,Y221-MAPK7 + 2 ADP
Location: cytosol
Catalyst: MAP2K5, MAP kinase activity (EC 2.7.11.24)
Extracellular signal-regulated kinase 5 (ERK5) is a member of the mitogen-activated protein kinase family. ERK5 is twice the size of the ERK1/2, containing a conserved amino terminal kinase domain that is 53% identical to ERK1/2, and a unique carboxyterminal region which contains potential binding sites for signalling molecules such as CRK, PI3 kinase and SRC. The second proline-rich region may interact with actin, targeting the kinase to a specific location in the cell. In contrast to ERK1 and ERK2, which are activated by neurotrophins (NTs), cAMP, and neuronal activity in neurons, ERK5 appears to be activated only by neurotrophins. The small GTPase Rap1 and the MEKK2 or MEKK3 kinases are critical upstream signaling molecules mediating neurotrophin stimulation of ERK5 in neurons. MEKK2 or MEKK3 activate MEK5, which appears to be localised in intracellular vesicles. MEK5 then activates ERK5. Once phosphorylated, ERK5 translocates to the nucleus.
Where:
  p-T218,Y221-MAPK7: with O-phospho-L-threonine at 219, O4'-phospho-L-tyrosine at 221
Followed by: step 2

Reaction 2: ERK5 translocates to the nucleus
Inputs: p-T218,Y221-MAPK7 [cytosol]
Outputs: p-T218,Y221-MAPK7 [nucleoplasm]
On phosphorylation, ERK5 translocates to the nucleus (Watson et al. 2001).
References, PMID: 11544482
Leads on, in another pathway, to: ERK5 activates the transcription factor MEF2 (in ERK/MAPK targets); ERK1/2/5 activate RSK1/2/3 (in ERK/MAPK targets)

Members (2): MAP2K5, MAPK7